# acyl-lipid (11-3)-desaturase
EC 1.14.19.4
Class: Oxidoreductases > Acting on paired donors, with incorporation or reduction of molecular oxygen > With oxidation of a pair of donors resulting in the reduction of O2 to two molecules of water
Systematic name: acyl-lipid,ferrocytochrome b5:oxygen oxidoreductase [(11-3),(11-2)-cis-dehydrogenating]
Also called: acyl-lipid 8-desaturase; Delta8 fatty acid desaturase; Delta8-desaturase; Delta8-fatty-acid desaturase; efd1 (gene name); D8Des (gene name); phytosphinganine,hydrogen donor:oxygen Delta8-oxidoreductase (incorrect); SLD

## Reaction
  (1) an (11Z,14Z)-icosa-11,14-dienoyl-[glycerolipid] + 2 ferrocytochrome b5 + O2 + 2 H+ = an (8Z,11Z,14Z)-icosa-8,11,14-trienoyl-[glycerolipid] + 2 ferricytochrome b5 + 2 H2O
  (2) an (11Z,14Z,17Z)-icosa-11,14,17-trienoyl-[glycerolipid] + 2 ferrocytochrome b5 + O2 + 2 H+ = an (8Z,11Z,14Z,17Z)-icosa-8,11,14,17-tetraenoyl-[glycerolipid] + 2 ferricytochrome b5 + 2 H2O

## Substrates
  (11Z,14Z)-icosa-11,14-dienoyl-[glycerolipid]; ferrocytochrome b5; O2; H+; (11Z,14Z,17Z)-icosa-11,14,17-trienoyl-[glycerolipid]

## Products
  (8Z,11Z,14Z)-icosa-8,11,14-trienoyl-[glycerolipid]; ferricytochrome b5; H2O; (8Z,11Z,14Z,17Z)-icosa-8,11,14,17-tetraenoyl-[glycerolipid]

## Comment
  The enzyme, characterized from the protist Euglena gracilis [1] and the microalga Rebecca salina [2], introduces a cis double bond at the 8-position in 20-carbon fatty acids that are incorporated into a glycerolipid and have an existing Delta11 desaturation. The enzyme is a front-end desaturase, introducing the new double bond between the pre-existing double bond and the carboxyl-end of the fatty acid. It contains a cytochrome b5 domain that acts as the direct electron donor to the active site of the desaturase, and does not require an external cytochrome. Involved in alternative pathways for the biosynthesis of the polyunsaturated fatty acids arachidonate and icosapentaenoate.

## Orthologs
  acyl-lipid (11-3)-desaturase (SLD, K21732)

## History
  EC 1.14.19.4 created 2008, modified 2015

## References
  Wallis JG and Browse J. The Delta8-desaturase of Euglena gracilis: an alternate pathway for synthesis of 20-carbon polyunsaturated fatty acids. Arch Biochem Biophys 365:307-16 (1999) PMID:10328826
  Zhou XR et al. Isolation and characterization of genes from the marine microalga Pavlova salina encoding three front-end desaturases involved in docosahexaenoic acid biosynthesis. Phytochemistry 68:785-96 (2007) PMID:17291553
